Msi1: innate immunity interactions
Curated in InnateDB. Organism: Mus musculus.

- Stat4 interacts with Msi1 (transcriptional regulation; Msi1 dna). chromatin immunoprecipitation array, CD4-positive helper T cell, PMID 19710469